Candidate Homo sapiens genes, from OCR of the figure and alias matching: TLR6, TLR2, MAL, MYD88, TLR4, TLR5, FADD, CASP8, TRAF6, TLR3, TAB2, TYK2, TRAF3, STAT2, IRF3, IRF7, CD40, CD80, CD86, STAT3, MTOR, EPO, TF, EGF, TFRC, PFKL, ALDOA, LDHA, GAPDH, PDK1

Caption: KEGG pathway enrichment analysis of differentially expressed genes in SNU-80 and BCPAP cells cultured under simulated microgravity compared to normal gravity. (A) KEGG enrichment analysis for upregulated DEGs in SNU-80 and BCPAP cell lines under microgravity. (B) KEGG enrichment analysis for downregulated DEGs in SNU-80 and BCPAP cell lines under microgravity
Paper: Cell cycle and HIF-1 related gene expression alteration in thyroid cell lines under microgravity. JONG-HYUK AHN, et al. Oncol Res. 2025;33(8). PMC12308262, F3
Pathway figure: Cell cycle and HIF-1 related gene expression alteration in thyroid cell lines under microgravity
